D-myo-inositol (1,3,4)-trisphosphate biosynthesis

Organism: Homo sapiens
Source: HumanCyc (Pathway Commons 12) PWY-6364

D-myo-inositol (1,4,5)-trisphosphate is a secondary messenger molecule used in signal transduction and lipid signaling. It mediates the biological response of a large number of hormones and neurotransmitters in target cells by regulating calcium release from intracellular stores. D-myo-inositol (1,4,5)-trisphosphate is synthesized by hydrolysis of phosphatidylinositol 4,5-bisphosphate (PIP2), a phospholipid that is located in the plasma membrane, by the action of phospholipase C, as described in D-myo-inositol (1,4,5)-trisphosphate biosynthesis. Once formed, the levels of D-myo-inositol (1,4,5)-trisphosphate are tightly regulated by two mechanisms. In the first mechanism the compound is dephosphorylated to D-myo-inositol (1,4)-bisphosphate (PMID 6285891, 6095097), initiating a pathway that recycles the inositol moiety to the plasma membrane as phosphatidylinositols (see D-myo-inositol (1,4,5)-trisphosphate degradation). In the second mechanism, which is described here, D-myo-inositol (1,4,5)-trisphosphate is phosphorylated by inositol 1,4,5-trisphosphate 3-kinase to D-myo-inositol (1,3,4,5)-tetrakisphosphate. This compound has been suggested to have roles in controlling calcium homeostasis, transferring calcium between intracellular stores, and/or regulating calcium entry across the plasma membrane (PMID 1659392). It may also play a role in regulating cross-talk between the calcium and other signaling pathways. A D-myo-inositol (1,3,4,5)-tetrakisphosphate-binding protein has been identified that can stimulate the GTPase activity of the ras and rap small GTP binding proteins (PMID 7637787, 9038348). D-myo-inositol (1,3,4,5)-tetrakisphosphate is cleaved to D-myo-inositol (1,3,4)-trisphosphate (PMID 3010126), and synthesis of 1D-myo-inositol 1,2,3,4,5,6-hexakisphosphate proceeds from there, as described in 1D-myo-inositol hexakisphosphate biosynthesis II (mammalian). D-myo-inositol (1,3,4)-trisphosphate also acts as a link between the degree and duration of receptor-dependent phospholipase C activation (expressed as levels of D-myo-inositol (1,4,5)-trisphosphate and thus D-myo-inositol (1,3,4)-trisphosphate) and the generation of other second messenger compounds such as D-myo-inositol (1,4,5,6)-tetrakisphosphate and D-myo-inositol (3,4,5,6)-tetrakisphosphate (see D-myo-inositol (1,4,5,6)-tetrakisphosphate biosynthesis and D-myo-inositol (3,4,5,6)-tetrakisphosphate biosynthesis).
PMID: 3010126

Steps in order:

1. D-myo-inositol (1,4,5)-trisphosphate + ATP → D-myo-inositol (1,3,4,5)-tetrakisphosphate + ADP + H+
D-myo-inositol (1,4,5)-trisphosphate + ATP => D-myo-inositol (1,3,4,5)-tetrakisphosphate + ADP + H+
Takes place in: cytosol
Enzyme or catalyst: IP3K (ITPKB); activated by Ca2+ | inositol-trisphosphate 3-kinase C (ITPKC); activated by Ca2+ | inositol 1,3,4,6-tetrakisphosphate 5-kinase (IPMK) [nuclear lumen] | IP3K (ITPKA); activated by Ca2+ (EC 2.7.1.127)
PMID: 9374536, 11846419, 11085927, 12223481
Leads to: step 3, step 2

2. D-myo-inositol (1,3,4,5)-tetrakisphosphate + H2O → D-myo-inositol (1,4,5)-trisphosphate + phosphate
D-myo-inositol (1,3,4,5)-tetrakisphosphate + H2O => D-myo-inositol (1,4,5)-trisphosphate + phosphate
Takes place in: cytosol
Enzyme or catalyst: multiple inositol polyphosphate phosphatase 1 (MINPP1) [endoplasmic reticulum] | PTEN (EC 3.1.3.62)
PMID: 9923613, 9593664
Leads to: step 1

3. D-myo-inositol (1,3,4,5)-tetrakisphosphate + H2O → D-myo-inositol (1,3,4)-trisphosphate + phosphate
D-myo-inositol (1,3,4,5)-tetrakisphosphate + H2O => D-myo-inositol (1,3,4)-trisphosphate + phosphate
Takes place in: cytosol
Enzyme or catalyst: phosphatidylinositol-4,5-bisphosphate 5-phosphatase, A (INPP5J) | SKIP (INPP5K) | synaptojanin 2 (SYNJ2) | HP51CN (INPP5D); inhibited by p-hydroxymercuribenzoate; inhibited by 2,3-diphosphoglycerate | synaptojanin 1 (SYNJ1) | 5PTASE (INPP5A); activated by Mg2+; inhibited by 2,3-diphosphoglycerate | 5PTASE (INPP5A) | 5PTASE (INPP5B) | SHIP2 (INPPL1) | inositol polyphosphate 5-phosphatase OCRL1 (EC 3.1.3.56)
Where:
  p-hydroxymercuribenzoate = p-hydroxymercuribenzoic acid
PMID: 10753883, 9388224, 8769125, 8552192, 8383126, 1718960, 9824312, 7761412, 10593988

Members (15): INPP5A, INPP5B, INPP5D, INPP5J, INPP5K, INPPL1, IPMK, ITPKA, ITPKB, ITPKC, MINPP1, OCRL, PTEN, SYNJ1, SYNJ2